Diphenhydramine
organism not stated, Comparative Toxicogenomics Database, MeSH D004155

Interactions in context:
- Diphenhydramine binds to and results in decreased activity of HRH1 protein (PMID 10071518, 11134603, 15749198)

Effects on cell and tissue processes:
- Diphenhydramine results in decreased vasodilation, in Skin (PMID 9421440)
